DPM1 (SGD:S000006387)
GO-CAM causal activity model. Organism: Saccharomyces cerevisiae S288C.

Annotated activities:
- DPM1 has dolichyl-phosphate beta-D-mannosyltransferase activity [direct assay: PMID 16549409]
- DPM1 acts in GPI anchor biosynthetic process [mutant phenotype: PMID 2146492]
- DPM1 acts in dolichol-linked oligosaccharide biosynthetic process [mutant phenotype: PMID 2146492]
Other statements:
- DPM1 (located in cell periphery) [high throughput direct assay: PMID 26928762]
- DPM1 (located in endoplasmic reticulum) [high throughput direct assay: PMID 26928762]
- DPM1 (located in mitochondrial outer membrane) [high throughput direct assay: PMID 16407407]
- DPM1 (located in mitochondrion) [high throughput direct assay: PMID 24769239]
- DPM1 (located in nuclear outer membrane-endoplasmic reticulum membrane network) [direct assay: PMID 10419517]